amosulalol
Rattus norvegicus, Comparative Toxicogenomics Database, MeSH C032473

Amosulalol affects the activity of protein:
- Mapk1, Mapk3 (PMID 11693273)
